Curated chemical-gene interactions, Comparative Toxicogenomics Database
Organism: Rattus norvegicus

The compound binds to protein:
- Cnr1 (PMID 11408034)
- Cnr2 (PMID 10688601)
- Trpv1 (PMID 15601931)

The compound results in increased activity of protein:
- Cnr1 (PMID 14504685)
- Trpv1 (PMID 11140687)

The compound results in decreased susceptibility to protein:
- App (PMID 22233683)

The compound results in decreased expression of protein:
- Cnr1 (PMID 31199905)

The compound analog binds to protein:
- Fabp1 (PMID 30232874)

The compound results in increased expression of:
- Fos (PMID 9748483)

The compound results in increased expression of protein:
- Fos (PMID 15601931)

Interactions in context:
- [Chlorpyrifos results in decreased activity of FAAH protein] which results in increased abundance of the compound (PMID 23761300, 26642910)
- [cyclohexyl carbamic acid 3'-carbamoylbiphenyl-3-yl ester results in decreased activity of FAAH protein] which results in increased abundance of the compound (PMID 29787777)
- FAAH protein results in increased degradation of the compound (PMID 19515121)
- FAAH protein results in increased metabolism of and results in decreased activity of the compound (PMID 37245739)
- [Lipopolysaccharides results in decreased expression of FAAH protein] which results in increased abundance of the compound (PMID 11556820)
- Nitroglycerin promotes the reaction [FAAH protein results in increased degradation of the compound] (PMID 19515121)
- Silybin inhibits the reaction [FAAH protein results in increased metabolism of and results in decreased activity of the compound] (PMID 37245739)
- 11-hydroxy-delta(9)-tetrahydrocannabinol inhibits the reaction [the compound analog binds to FABP1 protein] (PMID 30232874)
- Dronabinol inhibits the reaction [the compound analog binds to FABP1 protein] (PMID 30232874)
- the compound inhibits the reaction [Nitroglycerin results in increased expression of FOS protein] (PMID 19515121)
- capsazepine inhibits the reaction [the compound results in increased expression of FOS protein] (PMID 15601931)
- resiniferatoxin inhibits the reaction [the compound results in increased expression of FOS protein] (PMID 15601931)
- 2-(2-amino-3-methoxyphenyl)-4H-1-benzopyran-4-one inhibits the reaction [the compound results in increased phosphorylation of and results in increased activity of MAP2K1 protein] (PMID 12657697)
- the compound results in increased phosphorylation of and results in increased activity of MAP2K1 protein (PMID 12657697)
- U 0126 inhibits the reaction [the compound results in increased phosphorylation of and results in increased activity of MAP2K1 protein] (PMID 12657697)
- 2-(2-amino-3-methoxyphenyl)-4H-1-benzopyran-4-one inhibits the reaction [the compound results in increased phosphorylation of and results in increased activity of MAP2K2 protein] (PMID 12657697)
- the compound results in increased phosphorylation of and results in increased activity of MAP2K2 protein (PMID 12657697)
- U 0126 inhibits the reaction [the compound results in increased phosphorylation of and results in increased activity of MAP2K2 protein] (PMID 12657697)
- 8-Bromo Cyclic Adenosine Monophosphate inhibits the reaction [the compound results in increased phosphorylation of and results in increased activity of MAPK1 protein] (PMID 12657697)
- the compound results in increased phosphorylation of and results in increased activity of MAPK1 protein (PMID 12657697)
- Rimonabant inhibits the reaction [the compound results in increased phosphorylation of and results in increased activity of MAPK1 protein] (PMID 12657697)
- 8-Bromo Cyclic Adenosine Monophosphate inhibits the reaction [the compound results in increased phosphorylation of and results in increased activity of MAPK3 protein] (PMID 12657697)
- the compound results in increased phosphorylation of and results in increased activity of MAPK3 protein (PMID 12657697)
- Rimonabant inhibits the reaction [the compound results in increased phosphorylation of and results in increased activity of MAPK3 protein] (PMID 12657697)
- [nimesulide results in decreased expression of PTGS2] which results in increased activity of the compound (PMID 17245358)
- the compound inhibits the reaction [lipopolysaccharide, E. coli O26-B6 results in increased expression of TNF protein] (PMID 12509806)
- 3-(4-t-butylphenyl)-N-(2,3-dihydrobenzo(b)(1,4)dioxin-6-yl)acrylamide inhibits the reaction [the compound promotes the reaction [TRPV1 protein results in increased uptake of Calcium]] (PMID 15615864)
- the compound binds to and results in increased activity of TRPV1 protein (PMID 18550765)
- bisindolylmaleimide inhibits the reaction [the compound results in increased activity of TRPV1 protein] (PMID 11140687)
- Eicosapentaenoic Acid inhibits the reaction [the compound results in increased activity of TRPV1 protein] (PMID 17038422)
- Tetradecanoylphorbol Acetate promotes the reaction [the compound results in increased activity of TRPV1 protein] (PMID 11140687)

Effects on cell and tissue processes:
- [trichlorosucrose co-treated with the compound] affects adult feeding behavior (PMID 31923023)
- [Dronabinol affects arachidonic acid metabolic process] which results in increased abundance of the compound, in Brain (PMID 33285233)
- the compound affects eating behavior (PMID 28529018)
- [ASP8477 affects endocannabinoid signaling pathway] which results in increased abundance of the compound, in Plasma (PMID 29017758)
- [ASP8477 affects endocannabinoid signaling pathway] which results in increased abundance of the compound, in Brain (PMID 29017758)
- the compound results in decreased exploration behavior (PMID 27065006)
- [Chlorpyrifos results in decreased fatty acid derivative catabolic process] which results in increased abundance of the compound, in Corpus Striatum (PMID 26215119)
- [Cannabidiol results in increased fatty acid derivative metabolic process] which results in increased abundance of the compound, in Prefrontal Cortex (PMID 30496751)
- [Dietary Fats results in decreased fatty acid derivative metabolic process] which results in decreased hydrolysis of the compound, in Liver, Hepatocytes, Cells, Cultured (PMID 29097212)
- the compound inhibits the reaction [Ethanol results in decreased microglial cell proliferation], in CA1 Region, Hippocampal (PMID 30098312)
- the compound results in increased microglial cell proliferation, in Dentate Gyrus (PMID 30098312)
- the compound results in increased microglial cell proliferation, in CA1 Region, Hippocampal (PMID 30098312)
- the compound results in increased microglial cell proliferation, in Hippocampus (PMID 30098312)
- [Ethanol co-treated with the compound] results in increased microglial cell proliferation, in Dentate Gyrus (PMID 30098312)
- [Ethanol co-treated with the compound] results in increased microglial cell proliferation, in CA3 Region, Hippocampal (PMID 30098312)
- [Ethanol co-treated with the compound] results in increased microglial cell proliferation, in Hippocampus (PMID 30098312)
- the compound results in increased negative regulation of locomotion involved in locomotory behavior (PMID 27065006)
- the compound results in increased neuronal signal transduction, in Cerebral Cortex, Dopaminergic Neurons (PMID 31923023)
- the compound results in increased neuronal signal transduction, in Nucleus Accumbens, Dopaminergic Neurons (PMID 31923023)
- the compound results in increased neuronal signal transduction, in Central Amygdaloid Nucleus, Dopaminergic Neurons (PMID 31923023)
- [trichlorosucrose co-treated with the compound] results in increased neuronal signal transduction, in Cerebral Cortex, Dopaminergic Neurons (PMID 31923023)
- [trichlorosucrose co-treated with the compound] results in increased neuronal signal transduction, in Nucleus Accumbens, Dopaminergic Neurons (PMID 31923023)
- [trichlorosucrose co-treated with the compound] results in increased neuronal signal transduction, in Central Amygdaloid Nucleus, Dopaminergic Neurons (PMID 31923023)
- the compound inhibits the reaction [Norepinephrine results in increased vasoconstriction], in Retina, Capillaries (PMID 29059679)
- the compound results in increased vasodilation, in Mesenteric Arteries (PMID 10570211)
- Cannabidiol inhibits the reaction [the compound results in increased vasodilation], in Mesenteric Arteries (PMID 10570211)

Compound: anandamide (MeSH C078814)
